A KEGG ortholog group

## Functional classification
  KEGG Orthology (KO) > Brite Hierarchies > Protein families: signaling and cellular processes > Transporters
  Transporters > Other transporters > Pores ion channels

The ortholog described above: secreted effector protein SseD
KEGG ortholog K15346
Symbol: sseD

## Cross-references
  TC: 1.C.36.5

## References
  Nikolaus T et al. SseBCD proteins are secreted by the type III secretion system of Salmonella pathogenicity island 2 and function as a translocon. J Bacteriol 183:6036-45 (2001) PMID:11567004
